isopimaric acid biosynthesis

Organisms with evidence: Pinus taeda, Picea abies, Abies grandis
Source: PlantCyc 17.0

Identifier: PWY-5422
Pathway class: Resin Acid Biosynthesis
Part of: superpathway of diterpene resin acids biosynthesis
Expected taxonomic range: Pinidae
References: PMID 15911762, 11337413, 16497345, 8053674, 17082986, 11269960, 11105567, 16848519, 10748716, 11112547, 8135873, 9428161, 16114093

Summary:
General Information: Oleoresin (also simply termed 'resin' or 'pitch') is a viscous secretion common in coniferous trees, which is involved in the chemical and physical defense of conifers against predators (such as bettles and fungal pathogens). The accumulated resin is released upon tissue injury and/or produced at the site of infestation (for review, see [PMID 11337413]). The predator is killed, encased in resin and expelled from the bore point of entry (a process called 'pitching out'). This process has the dual function of killing and expelling the predator, but also to form a physical barrier around the wound through evaporation of the oleoresin turpentine which allows the resin acids to seal the wound. Oleoresin is composed in roughly equal parts of volatile turpentine (a mixture of monoterpenes and sesquiterpenes) and rosin (also known as diterpene resin acids). The exact composition of turpentine and rosin varies from one conifer species to the next, as well as depending on the resin-producing tissue analyzed [PMID 11337413]. The main constituents of these fractions have been regrouped in the following pathways: superpathway of oleoresin turpentine biosynthesis and superpathway of diterpene resin acids biosynthesis. Concerning this pathway: Diterpene resin acids (DRAs) are major constituents of conifer oleoresin. They play important roles in conifer defense against insects (e.g. bark boring beetle) and microbial pathogens. DRAs are usually classified into two main categories: abietanes and pimaranes. Abietane-type diterpenes have been known to possess a variety of biological activities, such as antibacterial, cardiovascular [PMID 11105567], antioxidant [PMID 16848519] and aldose reductase and α-glucosidase inhibitory activities [PMID 10748716]. DRAs of the abietane family, characterized by the perhydrophenanthrene-type tricyclic ring structure of normal absolute configuration (C10 β-methyl) with an isopropyl group at C13 of the C ring, are the principal constituents of the rosin fraction of grand fir (Abies grandis) oleoresin [PMID 11112547]. Pimarene-type diterpenes have been involved in a variety of biological processes: inhibition of platelet formation [PMID 8135873], antimicrobial activity [PMID 9428161, 16114093], or anti-inflammatory agents [PMID 9428161] (for review, see [PMID 8135873]). Isopimaric acid, an pimarane-type DRA, is one of the principal resin acids [PMID 17082986, 11269960]. This compound has been shown to have antimicrobial properties when used against multidrug-resistant and EMRSA strains of Staphylococcus aureus [PMID 16114093]. Moreover, isopimaric acid was demonstrated to inhibit strongly spore germination of the ascomycete Ophiostoma ips (a parasitic fungus closely associated with bark-boring beetle). The formation of this acid involves the formation of the pimarane skeleton via cyclization of the diterpenoid precursor geranylgeranyl pyrophosphate. This cyclization occurs via the formation of the intermediate (+)-copalyl pyrophosphate and is followed by the stepwise oxidation of the C18 methyl group of the derived olefin (+)-isopimara-7,15-diene. Several abietadiene synthases have been identified, which can produce a variety of other olefins including (+)-isopimara-7,15-diene [PMID 8798524, 15310829, 16497345]. The mechanism of oxidation of (+)-isopimara-7,15-diene to isopimarate resembles that of the oxidation of ent-kaurene to ent-kaur-16-en-19-oate and that ent-kaur-16-en-19-oate to gibberellin A12 (see gibberellin A₁₂ biosynthesis) in which a single multifunctional enzyme (ent-kaurene oxidase) catalyze the consecutive oxidation steps. No single enzyme has been found to date that could catalyze all three conversion steps from (+)-isopimara-7,15-diene to isopimarate, however, one enzyme from Pinus taeda (loblolly pine) could catalyze the two oxidation steps between isopimara-7,15-dienol and isopimarate [PMID 15911762]. This same enzyme was additionally shown to be involved in the formation of other diterpene resin acids (such as dehydroabietate, levopimaric acid and neoabietic acid) [PMID 15911762]. To date, however, no enzyme catalyzing the first step of oxidation of (+)-isopimara-7,15-diene to isopimara-7,15-dienol has been identified.

Steps:
1. geranylgeranyl pyrophosphate => (+)-copalyl pyrophosphate (EC 5.5.1.12; RXN-4861)
   enzyme: (+)-copalyl diphosphate synthase [Picea abies], encoded by TPS-Iso; evidence: PMID 15310829. Note: A cDNA encoding a diterpene synthase was isolated from seedlings of Picea abies L. Karst. The gene was heterologously expressed into E. coli where it was shown to encode for a protein able to catalyze the conversion of geranylgeranyl pyrophosphate (GGPP)) into (+)-isopimara-7,15-diene [PMID 15310829].
   enzyme: (+)-copalyl diphosphate synthase [Abies grandis], encoded by gg-agi; evidence: PMID 8798524, 8053674. Note: An enzyme with abietadiene synthase activity was isolated from Grand Fir pine stems (Abies grandis). A cDNA clone was isolated from the stem tissue of Grand fir saplings using internal digestion fragments of the enzyme. The cDNA cloned and expressed into E. coli where was to encode a single, bifunctional enzyme that carries out the protonation-initiated cyclization (followed by a methyl migration) of geranylgeranyl pyrophosphate to (+)-copalyl pyrophosphate and the ionizatrion-initiated cyclization of (+)-copalyl pyrophosphate to abieta-7,13-diene.
   enzyme: copalyl diphosphate synthase [Salvia fruticosa], encoded by CDS; evidence: PMID 20333525, 26020634. Note: The CDS gene was identified by searching an EST database prepared from a cDNA library constructed from Salvia fruticosa leaf trichome total RNA for potential diterpene synthases. The gene showed homology to the family of copalyl diphosphate synthases. The highly conserved aspartate-rich DxDD motif, which is required for the protonation-dependent cyclization of GGDP, is present in the gene. The predicted mature version of the gene, lacking a putative chloroplast targeting peptide, was cloned with a His tag and expressed in Escherichia coli. The recombinant protein was affinity purified and incubated with GGDP, and GC-MS analysis identified the dephosphorylated product as as copalol, indicating CDS encodes a EC 5.5.1.12, copalyl diphosphate synthase.
   enzyme: ent-copalyl diphosphate synthase [Selaginella moellendorffii], encoded by CPSKSL1; evidence: PMID 21751328. Note: CPSKSL1 encodes a bifunctional enzyme that catalyzes the bicyclization of GGPP to (-)-ent-copalyl diphosphate as well as the downstream formation of a labdane-type diterpene (13E)-labda-7,13-dien-15-ol. Although the biological function of this enzyme has not yet been studied and the presence of (13E)-labda-7,13-dien-15-ol has not been confirmed in Selaginella, this compound has been found in other plant species including Nicotiana setchellii and Cistus incanus.
   enzyme: (+)-copalyl diphosphate synthase [Pinus taeda], encoded by TPS-LAS; evidence: PMID 15911762, 16497345. Note: A (-)-methyl jasmonate-inducible cDNA was isolated from loblolly pine sapling stems. The gene was heterologously expressed into E. coli where it was shown to encode for a protein able to catalyze the conversion of geranylgeranyl pyrophosphate (GGPP)) into abieta-7,13-diene. In addition to abietadiene, this enzyme converts GGPP into three more diterpenes: levopimaradiene, neoabietadiene and palustradiene. The former is in fact the prevalent product (45.5%), followed by abietadiene (27.6%), neoabietadiene (22.4%) and palustradiene (4.5%).
   enzyme: ent-copalyl diphosphate synthase [Selaginella moellendorffii], encoded by MDS; evidence: PMID 22027823. Note: MDS encodes a bifunctional enzyme that first catalyzes the isomerization of GGPP to (-)-ent-copalyl diphosphate followed by the production of the diterpene miltiradiene.
   enzyme: (+)-copalyl diphosphate synthase [Picea abies], encoded by TPS-LAS; evidence: PMID 15310829. Note: A cDNA encoding a diterpene synthase was isolated from seedlings of Picea abies L. Karst. The gene was heterologously expressed into E. coli where it was shown to encode for a protein able to catalyze the conversion of geranylgeranyl pyrophosphate (GGPP)) into abieta-7,13-diene [PMID 15310829]. In addition to abietadiene, this enzyme converts GGPP into three more diterpenes: levopimaradiene, neoabietadiene and palustradiene. The former is in fact the slightly prevalent product (36.5%), followed by abietadiene (32.1%), neoabietadiene (23.2%) and palustradiene (8.1%). Removal of the transit peptide does not improve expression in E. coli. In fact, the full-length clone has the highest diterpene synthase activity.
2. (+)-copalyl pyrophosphate => (+)-isopimara-7,15-diene + pyrophosphate (EC 4.2.3.44; RXN-8514)
   enzyme: isopimaradiene synthase [Picea abies], encoded by TPS-Iso; evidence: PMID 15310829. Note: A cDNA encoding a diterpene synthase was isolated from seedlings of Picea abies L. Karst. The gene was heterologously expressed into E. coli where it was shown to encode for a protein able to catalyze the conversion of geranylgeranyl pyrophosphate (GGPP)) into (+)-isopimara-7,15-diene [PMID 15310829].
3. H+ + (+)-isopimara-7,15-diene + NADPH + dioxygen => isopimara-7,15-dienol + NADP+ + H2O (EC 1.14.13; RXN-8535)
   no enzyme is linked to this step in the database
4. isopimara-7,15-dienol + a reduced [NADPH-hemoprotein reductase] + dioxygen => isopimaradiene-diol + an oxidized [NADPH-hemoprotein reductase] + H2O (EC 1.14.14; RXN-8536)
   enzyme: isopimaradienol oxidase [Pinus taeda], encoded by CYP720B1; evidence: PMID 15911762, 16497345. Note: A (-)-methyl jasmonate-inducible cDNA was isolated from loblolly pine sapling stems, which catalyzes an array of consecutive oxidation reactions of multiple diterpene alcohol and aldehyde intermediates. Among the tested substrates are: abieta-7,13-dien-18-ol, dehydroabietadienol, isopimara-7,15-dienol, levopimaradienol, abieta-7,13-diene-18-al, dehydroabietadienal and isopimara-7,15-dienal. levopimaradienal could not be tested as this compound was unstable and oxidized to dehydroabietadienal. In addition, neoabietadienol and neoabietadienal were also tested but neither was metabolized by the enzyme, and therefore does not seem to be involved in neoabietic acid biosynthesis, a major resin acid component in loblolly pine. Assays using diterpene alcohols were monitored for the subsequent conversion of the aldehyde into the corresponding diterpene acid. In the case of abieta-7,13-dien-18-ol, abieta-7,13-diene-18-al accumulated predominantly for the first 10 min, suggesting that the aldehyde is not immediately channeled to form abieta-7,13-diene-18-oate. No enzyme activity was detected with abieta-7,13-diene as a substrate.
5. isopimaradiene-diol => isopimara-7,15-dienal + H2O (RXN-8537; spontaneous)
6. isopimara-7,15-dienal + a reduced [NADPH-hemoprotein reductase] + dioxygen => isopimarate + an oxidized [NADPH-hemoprotein reductase] + H2O + H+ (EC 1.14.13; RXN-8538)
   enzyme: isopimaradienal oxidase [Pinus taeda], encoded by CYP720B1; evidence: PMID 15911762, 16497345. Note: A (-)-methyl jasmonate-inducible cDNA was isolated from loblolly pine sapling stems, which catalyzes an array of consecutive oxidation reactions of multiple diterpene alcohol and aldehyde intermediates. Among the tested substrates are: abieta-7,13-dien-18-ol, dehydroabietadienol, isopimara-7,15-dienol, levopimaradienol, abieta-7,13-diene-18-al, dehydroabietadienal and isopimara-7,15-dienal. levopimaradienal could not be tested as this compound was unstable and oxidized to dehydroabietadienal. In addition, neoabietadienol and neoabietadienal were also tested but neither was metabolized by the enzyme, and therefore does not seem to be involved in neoabietic acid biosynthesis, a major resin acid component in loblolly pine. Assays using diterpene alcohols were monitored for the subsequent conversion of the aldehyde into the corresponding diterpene acid. In the case of abieta-7,13-dien-18-ol, abieta-7,13-diene-18-al accumulated predominantly for the first 10 min, suggesting that the aldehyde is not immediately channeled to form abieta-7,13-diene-18-oate. No enzyme activity was detected with abieta-7,13-diene as a substrate.

Genes (7): TPS-Iso, gg-agi, CDS, CPSKSL1, TPS-LAS, MDS, CYP720B1
